N-acetyl-D-glucosaminyldiphosphodolichol (Homo sapiens): relations recorded in HumanCyc
The pairs below are inferred automatically from reactions and complexes. Any citations are for those, not for the pair itself.

N-acetyl-D-glucosaminyldiphosphodolichol is produced from UDP-N-acetyl-alpha-D-glucosamine(2-) [PMID 9451016, 12872255, 22742743]; dolichyl phosphate.
N-acetyl-D-glucosaminyldiphosphodolichol is used to produce N,N'-diacetylchitobiosyldiphosphodolichol; UDP(3-) [PMID 16100110].
N-acetyl-D-glucosaminyldiphosphodolichol reacts with UDP-N-acetyl-alpha-D-glucosamine(2-) [PMID 16100110, 23404334].